MNXR123984: reaction in the MetaNetX namespace

Reaction: 3-O-L-lysyl-1-O-phosphatidylglycerol [side 1] = 3-O-L-lysyl-1-O-phosphatidylglycerol [side 2]
Mass and charge balanced. Transport between compartments.

The same reaction in each source database:
- MetaCyc TRANS-RXN-317: 3-O-L-lysyl-1-O-phosphatidylglycerol [inside] => 3-O-L-lysyl-1-O-phosphatidylglycerol [outside]
